Pathway: L-methionine biosynthesis via de novo pathway
Organism: Acinetobacter baumannii (strain AB0057)

Class: Amino-acid biosynthesis

Sub-pathway: O-succinyl-L-homoserine from L-homoserine
Step 1 of 1: Homoserine O-succinyltransferase, gene metXS (AB57_0575), UniProt B7I4X4, EC 2.3.1.46
  L-homoserine + succinyl-CoA = O-succinyl-L-homoserine + CoA [RHEA:22008]
  Location: Cytoplasm
  Function: Transfers a succinyl group from succinyl-CoA to L-homoserine, forming succinyl-L-homoserine.
  Evidence for the pathway: by sequence model
